Reaction: Deoxycholic acid 3-sulfate [side 1] + hydrogencarbonate [side 2] = Deoxycholic acid 3-sulfate [side 2] + hydrogencarbonate [side 1]
Mass and charge balanced. Transport between compartments.
Compounds:
- Deoxycholic acid 3-sulfate (MNXM1092802; biggM:dca3s)
- hydrogencarbonate (MNXM1094693; chebi:17544), CHO3, charge -1, SMILES [H]OC(=O)[O-]

The same reaction in each source database:
- BiGG: Bicarbonate [extracellular] + Deoxycholic acid 3-sulfate [cytosol] = Bicarbonate [cytosol] + Deoxycholic acid 3-sulfate [extracellular]

Names: Deoxycholic acid 3-sulfate transport via bicarbonate countertransport

Source identifiers: BiGG DCA3St
MetaNetX MNXR155687
